UBE2E3: innate immunity interactions
Curated in InnateDB. Organism: Homo sapiens.

- Complex of 4 interactors (other modification; SUMO1 as enzyme target, SAE1 as enzyme, UBA2 as enzyme, UBE2E3 as enzyme). enzymatic study, fibroblast, kidney, PMID 10187858
- Complex of 5 interactors (other modification; SUMO1 as enzyme, SAE1 as enzyme, UBA2 as enzyme, UBE2E3 as enzyme, NFKBIA as enzyme target). sumoylation reaction, fibroblast, kidney, PMID 10187858